MNXR178712: TRANS-RXNAVI-26433.ce.brachyexp.BETA-L-ARABINOSE_BETA-L-ARABINOSE

Reaction: beta-L-arabinopyranose (MNXM1369603) [side 1] = beta-L-arabinopyranose (MNXM1369603) [side 2]
Mass and charge balanced. Transport between compartments.
Compounds:
- beta-L-arabinopyranose (MNXM1369603; chebi:40886), C5H10O5, charge 0, SMILES O[C@@H]1[C@@H](O)[C@@H](O)OC[C@@H]1O

The same reaction in each source database:
- ModelSEED rxn29376 (TRANS-RXNAVI-26433.ce.brachyexp.BETA-L-ARABINOSE_BETA-L-ARABINOSE): beta-L-arabinopyranose [outside] = beta-L-arabinopyranose [inside]
